N-acetylglutamic acid
Mus musculus, Comparative Toxicogenomics Database, MeSH C016195

Effects on cell and tissue processes:
- [Diquat affects amino acid metabolic process] which results in increased abundance of N-acetylglutamic acid, in Kidney (PMID 36851058)
- [2-chloroethyl ethyl sulfide affects metabolic process] which results in increased abundance of N-acetylglutamic acid, in Plasma (PMID 34534560)
- [Cadmium affects metabolic process] which results in decreased abundance of N-acetylglutamic acid, in Lung (PMID 29656123)
